PLEC (Homo sapiens): relations recorded in PhosphoSitePlus

PLEC has its phosphorylation controlled by AURKB [PMID 19691289, 20736484, 20860994, 21406692, 22267324, 22424773 and 6 more]; MKNK2 [PMID 18669648, 19651622, 20058876, 20068231, 20860994, 21712546 and 14 more]; PRKACA [PMID 18669648, 19651622, 20058876, 20068231, 20860994, 21712546 and 14 more].